2,3,6,2',3',6'-hexachlorobiphenyl
Rattus norvegicus, Comparative Toxicogenomics Database, MeSH C010498

Interactions in context:
- CYP2B1 protein results in increased oxidation of 2,3,6,2',3',6'-hexachlorobiphenyl (PMID 22026639)
- 2,3,6,2',3',6'-hexachlorobiphenyl affects the reaction [Ryanodine binds to RYR2 protein] (PMID 18954145)

Effects on cell and tissue processes:
- 2,3,6,2',3',6'-hexachlorobiphenyl analog results in increased positive regulation of action potential, in Hippocampus, Neurons, Cells, Cultured (PMID 24385416)
- 2,3,6,2',3',6'-hexachlorobiphenyl analog results in increased positive regulation of cytosolic calcium ion concentration, in Hippocampus, Neurons, Cells, Cultured (PMID 24385416)
- 2,3,6,2',3',6'-hexachlorobiphenyl analog results in increased regulation of dendrite development, in Hippocampus, Neurons, Cells, Cultured (PMID 24385416)
- FLA 365 inhibits the reaction [2,3,6,2',3',6'-hexachlorobiphenyl analog results in increased regulation of dendrite development], in Hippocampus, Neurons, Cells, Cultured (PMID 24385416)
- 2,3,6,2',3',6'-hexachlorobiphenyl analog results in increased regulation of dendrite morphogenesis, in Hippocampus, Neurons, Cells, Cultured (PMID 24385416)
- FLA 365 inhibits the reaction [2,3,6,2',3',6'-hexachlorobiphenyl analog results in increased regulation of dendrite morphogenesis], in Hippocampus, Neurons, Cells, Cultured (PMID 24385416)
